L-methionine biosynthesis via salvage pathway in Bacillus subtilis (strain 168)

Class: Amino-acid biosynthesis

Sub-pathway: S-methyl-5-thio-alpha-D-ribose 1-phosphate from S-methyl-5'-thioadenosine (hydrolase route)
Step 1 of 2: 5'-methylthioadenosine/S-adenosylhomocysteine nucleosidase, gene mtnN (BSU27270), UniProt O32028, EC 3.2.2.9
  S-adenosyl-L-homocysteine + H2O = S-(5-deoxy-D-ribos-5-yl)-L-homocysteine + adenine [RHEA:17805]
  S-methyl-5'-thioadenosine + H2O = 5-(methylsulfanyl)-D-ribose + adenine [RHEA:13617]
  5'-deoxyadenosine + H2O => 5-deoxy-D-ribose + adenine [RHEA:29859]
  Function: Catalyzes the irreversible cleavage of the glycosidic bond in both 5'-methylthioadenosine (MTA) and S-adenosylhomocysteine (SAH/AdoHcy) to adenine and the corresponding thioribose, 5'-methylthioribose and S-ribosylhomocysteine, respectively (PubMed:10574451). Also cleaves 5'-deoxyadenosine, a toxic by-product of radical S-adenosylmethionine (SAM) enzymes, into 5-deoxyribose and adenine (By similarity).
  Evidence for the pathway: by sequence model
Step 2 of 2: Methylthioribose kinase, gene mtnK (BSU13560), UniProt O31663, EC 2.7.1.100
  5-(methylsulfanyl)-D-ribose + ATP = 5-(methylsulfanyl)-alpha-D-ribose 1-phosphate + ADP + H(+) [RHEA:22312] PMID:11545674
  Function: Catalyzes the phosphorylation of methylthioribose into methylthioribose-1-phosphate.
  Evidence for the pathway: curator inference (PMID:11545674)

Sub-pathway: L-methionine from S-methyl-5-thio-alpha-D-ribose 1-phosphate
Step 1 of 6: Methylthioribose-1-phosphate isomerase, gene mtnA (BSU13550), UniProt O31662, EC 5.3.1.23
  5-(methylsulfanyl)-alpha-D-ribose 1-phosphate = 5-(methylsulfanyl)-D-ribulose 1-phosphate [RHEA:19989]
  Function: Catalyzes the interconversion of methylthioribose-1-phosphate (MTR-1-P) into methylthioribulose-1-phosphate (MTRu-1-P).
  Evidence for the pathway: by sequence model
Step 2 of 6: Methylthioribulose-1-phosphate dehydratase, gene mtnB (BSU13610), UniProt O31668, EC 4.2.1.109
  5-(methylsulfanyl)-D-ribulose 1-phosphate = 5-methylsulfanyl-2,3-dioxopentyl phosphate + H2O [RHEA:15549]
  Cofactors: Zn(2+)
Step 3 of 6: 2,3-diketo-5-methylthiopentyl-1-phosphate enolase, gene mtnW (BSU13590), UniProt O31666, EC 5.3.2.5
  5-methylsulfanyl-2,3-dioxopentyl phosphate = 2-hydroxy-5-methylsulfanyl-3-oxopent-1-enyl phosphate [RHEA:18769]
  Cofactors: Mg(2+)
  Function: Catalyzes the enolization of 2,3-diketo-5-methylthiopentyl-1-phosphate (DK-MTP-1-P) into 2-hydroxy-3-keto-5-methylthiopentenyl-1-phosphate (HK-MTPenyl-1-P).
Step 4 of 6: 2-hydroxy-3-keto-5-methylthiopentenyl-1-phosphate phosphatase, gene mtnX (BSU13600), UniProt O31667, EC 3.1.3.87
  2-hydroxy-5-methylsulfanyl-3-oxopent-1-enyl phosphate + H2O = 1,2-dihydroxy-5-(methylsulfanyl)pent-1-en-3-one + phosphate [RHEA:14481]
Step 5 of 6: Acireductone dioxygenase, gene mtnD (BSU13620), UniProt O31669, EC 1.13.11.54, 1.13.11.53
  1,2-dihydroxy-5-(methylsulfanyl)pent-1-en-3-one + O2 = 3-(methylsulfanyl)propanoate + CO + formate + 2 H(+) [RHEA:14161]
  1,2-dihydroxy-5-(methylsulfanyl)pent-1-en-3-one + O2 = 4-methylsulfanyl-2-oxobutanoate + formate + 2 H(+) [RHEA:24504]
  Cofactors: Fe(2+), Ni(2+)
  Function: Catalyzes 2 different reactions between oxygen and the acireductone 1,2-dihydroxy-3-keto-5-methylthiopentene (DHK-MTPene) depending upon the metal bound in the active site. Fe-containing acireductone dioxygenase (Fe-ARD) produces formate and 2-keto-4-methylthiobutyrate (KMTB), the alpha-ketoacid precursor of methionine in the methionine recycle pathway. Ni-containing acireductone dioxygenase (Ni-ARD) produces methylthiopropionate, carbon monoxide and formate, and does not lie on the methionine recycle pathway.
Step 6 of 6: L-glutamine--4-(methylsulfanyl)-2-oxobutanoate aminotransferase, gene mtnE (BSU13580), UniProt O31665, EC 2.6.1.117
  4-methylsulfanyl-2-oxobutanoate + L-glutamine = 2-oxoglutaramate + L-methionine [RHEA:30391] PMID:12670965, PMID:24837359
  Cofactors: pyridoxal 5'-phosphate
  Function: Involved in the methylthioribose (MTR) recycling pathway (PubMed:12022921, PubMed:24837359). Catalyzes the formation of methionine from 2-keto-4-methylthiobutyrate (KMTB) (PubMed:12670965, PubMed:24837359).
  Evidence for the pathway: curator inference (PMID:15102328, PMID:24837359)
